# Acetate Metabolism (SMP0002102, PW002090)

Organism: Escherichia coli
Category: Metabolite Pathway / Metabolic

## Summary
The acetate biosynthesis starts with acetyl-CoA reacting with phosphate through a phosphate acetyltransferase resulting in the release of a coenzyme A and an acetyl phosphate. The latter compound in turn reacts with ADP through an acetate kinase resulting in the release of an ATP and an acetate. The acetate reacts with ATP and coenzyme A through an acetyl-CoA synthase resulting in the release of a diphosphate, an AMP and an acetyl-CoA. Acetyl-CoA can be biosynthesized by acetoacetate reacting with an acetyl-CoA through an acetoacetyl-CoA transferase resulting in the release of an acetate and an acetoacetyl-CoA. The acetoacetyl-CoA reacts with an acetyl-CoA acetyltransferase resulting in the release of an coenzyme A and 2 acetyl-CoA

## Proteins
Acetyl-coenzyme A synthetase (acs, P27550); Acetyl-CoA acetyltransferase (atoB, P76461); Acetate CoA-transferase subunit beta (atoA, P76459); Acetate CoA-transferase subunit alpha (atoD, P76458); Phosphate acetyltransferase (pta, P0A9M8); Acetate kinase (ackA, P0A6A3)

## Metabolites
Acetic acid; Acetoacetic acid; Acetoacetyl-CoA; Acetyl-CoA; Acetylphosphate; Adenosine diphosphate; Adenosine monophosphate; Adenosine triphosphate; Coenzyme A; Phosphate; Pyrophosphate

## Reactions and transport
1. Coenzyme A + Acetic acid + Adenosine triphosphate => Adenosine monophosphate + Acetyl-CoA + Pyrophosphate; catalyst: Acetyl-coenzyme A synthetase (acs)
2. Acetoacetic acid + Acetyl-CoA => Acetoacetyl-CoA + Acetic acid; catalyst: acetate CoA-transferase (atoD, atoA)
3. Acetoacetyl-CoA => Coenzyme A + Acetyl-CoA; catalyst: acetyl-CoA acetyltransferase (atoB); EC 2.3.1.9
4. Acetyl-CoA + Phosphate => Coenzyme A + Acetylphosphate; catalyst: phosphate acetyltransferase / phosphate propionyltransferase (pta)
5. Adenosine diphosphate + Acetylphosphate => Adenosine triphosphate + Acetic acid; catalyst: Acetate kinase (ackA)

## References
PMID 18600733, PMID 7765811, PMID 7765717, PMID 4563344, PMID 10894724, PMID 7751300, PMID 21122111, PMID 7883769, PMID 10542166, PMID 7918659, PMID 2536666, PMID 9205837, PMID 8265357, PMID 9278503, PMID 9097040, PMID 16738553